# L-leucine biosynthesis (LEUSYN-PWY)

Organism: Pseudomonas aeruginosa PAO1
Source: PAMDB

## Proteins
2-isopropylmalate synthase (leuA, PA3792); 3-isopropylmalate dehydrogenase (leuB, PA3118); 3-isopropylmalate dehydratase large subunit (leuC, PA3121); 3-isopropylmalate dehydratase small subunit (leuD, PA3120); Branched-chain-amino-acid aminotransferase (ilvE, PA5013); probable 2-isopropylmalate synthase (PA1217)

## Metabolites
Hydrogen ion; Water; NADH; NAD+; coenzyme A; Carbon dioxide; acetyl-CoA; L-Leucine; alpha-Ketoglutarate; 3-methyl-2-oxobutanoate; 2-isopropylmaleate; L-glutamate; 3-Carboxy-3-hydroxy-isocaproate; 4-methyl-2-oxopentanoate; (2R,3S)-3-isopropylmalate; (2S)-2-isopropyl-3-oxosuccinate